MNXR157806: Glutamate Transport by B0At3

Reaction: Na(+) [side 1] + chloride [side 1] + L-glutamate [side 1] = Na(+) [side 2] + chloride [side 2] + L-glutamate [side 2]
Mass and charge balanced. Transport between compartments.
Compounds:
- Na(+) (MNXM27; chebi:29101), Na, charge 1, SMILES [Na+]
- chloride (MNXM735978; chebi:17996), Cl, charge -1, SMILES [Cl-]
- L-glutamate (MNXM741173; chebi:29985), C5H8NO4, charge -1, SMILES [NH3+][C@@H](CCC(=O)[O-])C(=O)[O-]

The same reaction in each source database:
- BiGG GLUB0AT3tc (Glutamate Transport by B0At3): Chloride [cytosol] + L-Glutamate [cytosol] + Sodium [cytosol] = Chloride [extracellular] + L-Glutamate [extracellular] + Sodium [extracellular]
- VMH GLUB0AT3tc: Sodium [extracellular] + Chloride [extracellular] + L-glutamate [extracellular] => Sodium [cytosol] + L-glutamate [cytosol] + Chloride [cytosol]
